CCR4-NOT mRNA deadenylase complex
Organism: Drosophila melanogaster
Complex Portal accession: CPX-2771
Also called: CCR4-NOT complex

Major cellular mRNA deadenylase complex, removing polyA tails that protect transcripts from degradation and promotes translation in the cytoplasm. The complex is linked to various cellular processes including bulk mRNA degradation, miRNA-mediated repression, translational repression during translational initiation, and general transcription regulation, potentially by promoting the resumption of elongation of arrested RNAPII when it encounters transcriptional blocks in vivo.

Properties: The conserved core of the complex is composed of two modules: the NOT module and a catalytic module comprising two deadenylases, twin and Pop2.

Gene Ontology: regulation of transcription, DNA-templated (GO:0006355); mRNA catabolic process (GO:0006402); CCR4-NOT complex (GO:0030014); poly(A)-specific ribonuclease activity (GO:0004535); nuclear-transcribed mRNA poly(A) tail shortening (GO:0000289)

Components:
1. Not1 (UniProt A8DY81)
2. magnesium(2+) (CHEBI:18420)
3. Rcd-1 (UniProt Q7JVP2)
4. Not3 (UniProt Q7K126)
5. twin (UniProt Q8IMX1)
6. Not11 (UniProt Q8MLP8)
7. Rga (Regulator of gene activity, UniProt Q94547)
8. Not10 (CCR4-NOT transcription complex subunit 10, UniProt Q9V3G6)
9. Pop2 (UniProt X2JCC3)

EC: 3.1.13.4
Evidence: biological system reconstruction evidence based on inference from background scientific knowledge used in manual assertion (ECO:0005547)
References: PMID 23303381, PMID 24904643, PMID 26081560, PMID 15215893, PMID 37824062